Glycine, serine and threonine metabolism in Geobacillus icigianus
Subsystem of Kulyashov2020 - Genome-Scale Metabolic Model for Geobacillus icigianus (BioModels BIOMD0000001091), a genome-scale metabolic model of Geobacillus icigianus. It holds 30 reactions and 56 genes.
The model assigns no subsystems; reactions are grouped by the KEGG pathway of their KEGG reaction, so a group may be only a fragment of its pathway.

- L-Aspartate + ATP <-> 4-Phospho-L-aspartate + ADP in the cytosol. ATP:L-aspartate 4-phosphotransferase (EC 2.7.2.4), encoded by (EP10_17255 and EP10_02885) or (KFX35633.1 and EP10_03425).
- 4-Phospho-L-aspartate + H+ + NADPH -> L-Aspartate4-semialdehyde + NADP + Phosphate in the cytosol. L-Aspartate-4-semialdehyde:NADP+ oxidoreductase (phosphorylating) (EC 1.2.1.11), encoded by (EP10_17245 and KFX31171.1) or (EP10_17245 and KFX31171.1).
- L-Homoserine + NAD <-> L-Aspartate4-semialdehyde + H+ + NADH in the cytosol. L-Homoserine:NAD+ oxidoreductase (EC 1.1.1.3), encoded by (EP10_04680 and KFX35413.1) or (EP10_04680 and KFX35413.1).
- L-Homoserine + NADP <-> L-Aspartate4-semialdehyde + H+ + NADPH in the cytosol. L-homoserine:NADP+ oxidoreductase (EC 1.1.1.3), encoded by (EP10_04680 and KFX35413.1) or (EP10_04680 and KFX35413.1).
- ATP + Glycerate <-> 3-Phosphoglycerate + ADP + H+ in the cytosol. ATP:(R)-glycerate 3-phosphotransferase (EC 2.7.1.31), encoded by (KFX36615.1 and EP10_01075) or KFX33419.1.
- 2-Phospho-D-glycerate <-> 3-Phosphoglycerate in the cytosol. 2-Phospho-D-glycerate 2,3-phosphomutase (EC 5.4.2.1, 5.4.2.11, 5.4.2.12), encoded by KFX32623.1 or EP10_12945.
- 3-Phosphoglycerate + NAD <-> 3-Phosphonooxypyruvate + H+ + NADH in the cytosol. 3-Phospho-D-glycerate:NAD+ 2-oxidoreductase (EC 1.1.1.95), encoded by KFX32631.1 and EP10_12110 and EP10_03295.
- 2-Oxoglutarate + phosphoserine <-> 3-Phosphonooxypyruvate + L-Glutamate in the cytosol. 3-Phosphoserine:2-oxoglutarate aminotransferase (EC 2.6.1.52), encoded by EP10_09145.
- Glycine + H2O + O2 -> Glyoxalate + H2O2 + NH3 in the cytosol. glycine:oxygen oxidoreductase (deaminating) (EC 1.4.3.2, 1.4.3.3, 1.4.3.19), encoded by EP10_04270.
- Glycerate + NADP <-> H+ + Hydroxypyruvate + NADPH in the cytosol. D-Glycerate:NADP+ 2-oxidoreductase (EC 1.1.1.79, 1.1.1.81), encoded by EP10_04685 or EP10_04685.
- Glycerate + NAD <-> H+ + Hydroxypyruvate + NADH in the cytosol. D-Glycerate:NAD+ 2-oxidoreductase (EC 1.1.1.26, 1.1.1.81, 1.1.1.29), encoded by EP10_04685 or EP10_04685 or EP10_04685.
- ATP + L-Homoserine <-> ADP + H+ + O-Phospho-L-homoserine in the cytosol. ATP:L-homoserine O-phosphotransferase (EC 2.7.1.39), encoded by EP10_04670.
- H2O + O-Phospho-L-homoserine -> Phosphate + L-Threonine in the cytosol. O-phospho-L-homoserine phosphate-lyase (adding water;L-threonine-forming) (EC 4.2.3.1, 4.2.99.2), encoded by KFX35412.1 and EP10_04675.
- L-Threonine -> 2-Oxobutyrate + NH3 in the cytosol. L-threonine ammonia-lyase (2-oxobutanoate-forming) (EC 4.3.1.19), encoded by EP10_08405 or EP10_11275 or (KFX33672.1 and KFX32874.1).
- L-Arginine + Glycine <-> Glycocyamine + Ornithine in the cytosol. L-Arginine:glycine amidinotransferase (EC 2.1.4.1), encoded by KFX33111.1 and EP10_10320.
- ATP + Glycerate <-> 2-Phospho-D-glycerate + ADP + H+ in the cytosol. ATP:(R)-glycerate 2-phosphotransferase (EC 2.7.1.-, 2.7.1.31, 2.7.1.165), encoded by KFX33419.1.
- Choline + NADP <-> Betaine aldehyde + H+ + NADPH in the cytosol. rxn12191 (EC 1.1.1.-, 1.1.1.1), encoded by KFX34733.1 and KFX34691.1 and KFX31005.1 and KFX31594.1 and EP10_06275 and EP10_06035 and KFX36073.1 and EP10_18160.
- Betaine aldehyde + H2O + NAD -> BET + 2 H+ + NADH in the cytosol. p-cumic alcohol:NAD+ oxidoreductase (EC 1.2.1.8), encoded by EP10_06100.
- Betaine aldehyde + H2O + NADP -> BET + 2 H+ + NADPH in the cytosol. p-Cumic alcohol:NADP+ oxidoreductase (EC 1.2.1.8), encoded by EP10_06100.
- Choline + NAD <-> Betaine aldehyde + H+ + NADH in the cytosol. R08557 (EC 1.1.1.1), encoded by KFX34733.1 and KFX34691.1 and KFX31005.1 and KFX31594.1 and EP10_06275 and EP10_06035 and KFX36073.1 and EP10_18160.
- Cystathionine + H2O -> 2-Oxobutyrate + L-Cysteine + NH3 in the cytosol. L-cystathionine cysteine-lyase (deaminating; 2-oxobutanoate-forming) (EC 4.4.1.1), encoded by EP10_01510.
- H2S + H+ + L-Serine <-> L-Cysteine + H2O in the cytosol. L-serine hydro-lyase (adding hydrogen sulfide, L-cysteine-forming) (EC 4.2.1.22), encoded by EP10_01515.
- D-Serine -> NH3 + Pyruvate in the cytosol. D-serine ammonia-lyase (EC 4.3.1.18), encoded by EP10_06125.
- Creatine + H2O <-> Sarcosine + Urea in the cytosol. Creatine amidinohydrolase (EC 3.5.3.3), encoded by EP10_06095.
- L-Serine -> NH3 + Pyruvate in the cytosol. L-serine ammonia-lyase (EC 4.2.1.13, 4.3.1.19, 4.3.1.17), encoded by EP10_16780 and EP10_16785.
- Dihydrolipolprotein + NAD <-> H+ + Lipoylprotein + NADH in the cytosol. dihydrolipoylprotein:NAD+ oxidoreductase (EC 1.8.1.4), encoded by (KFX34472.1 and KFX31621.1) or EP10_03790 or (EP10_05760 and EP10_05755 and EP10_03790).
- Glycine + H+ + Lipoylprotein -> S-Aminomethyldihydrolipoylprotein + CO2 in the cytosol. glycine:lipoylprotein oxidoreductase (decarboxylating and acceptor-aminomethylating) (EC 1.4.4.2), encoded by EP10_05760 or EP10_05755.
- S-Aminomethyldihydrolipoylprotein + Tetrahydrofolate -> Dihydrolipolprotein + 5-10-Methylenetetrahydrofolate + NH3 in the cytosol. S-aminomethyldihydrolipoylprotein:(6S)-tetrahydrofolate aminomethyltransferase (ammonia-forming) (EC 2.1.2.10), encoded by (EP10_03790 and EP10_05750) or (EP10_03085 and KFX35717.1).
- Glycine + H2O + 5-10-Methylenetetrahydrofolate <-> L-Serine + Tetrahydrofolate in the cytosol. 5,10-Methylenetetrahydrofolate:glycine hydroxymethyltransferase (EC 2.1.2.1), encoded by EP10_10230 and KFX33093.1.
- Indoleglycerol phosphate + L-Serine -> Glyceraldehyde3-phosphate + H2O + L-Tryptophan in the cytosol. L-serine hydro-lyase [adding 1-C-(indol-3-yl)glycerol 3-phosphate; L-tryptophan and glyceraldehyde-3-phosphate-forming] (EC 4.2.1.20), encoded by (EP10_12375 and EP10_12370) or EP10_09510.

Genes: EP10_06100, EP10_16780, EP10_16785, KFX34472.1, KFX31621.1, EP10_03790, EP10_05760, EP10_05755, EP10_17255, EP10_02885, KFX35633.1, EP10_03425, KFX36615.1, EP10_01075, KFX33419.1, EP10_10230, KFX33093.1, EP10_04270, EP10_04680, KFX35413.1, EP10_17245, KFX31171.1, EP10_08405, EP10_11275, KFX33672.1, KFX32874.1, EP10_04685, EP10_04670, KFX33111.1, EP10_10320, KFX32623.1, EP10_12945, KFX34733.1, KFX34691.1, KFX31005.1, KFX31594.1, EP10_06275, EP10_06035, KFX36073.1, EP10_18160, KFX35412.1, EP10_04675, EP10_01515, KFX32631.1, EP10_12110, EP10_03295, EP10_05750, EP10_03085, KFX35717.1, EP10_01510, EP10_06125, EP10_06095, EP10_12375, EP10_12370, EP10_09510, EP10_09145